The initial stages of the biosynthetic pathway toward PLP in E
Multiple turnovers of the nicotino-enzyme PdxB require α-keto acids as co-substrates. Johannes Rudolph, et al. Biochemistry. ;49(43):9249-9255. PMC3295541, F1

The initial stages of the biosynthetic pathway toward PLP in E. coli. OAA and pyruvate also serve to regenerate the NAD+-form of PdxB.
